MNXR204263: reaction in the MetaNetX namespace

Reaction: hexadecanoyl-CoA (MNXM1106160) = R group 1 Coenzyme A (MNXM1563864)
Not balanced or not checked.
Compounds:
- hexadecanoyl-CoA (MNXM1106160; chebi:57379), C37H62N7O17P3S, charge -4, SMILES CCCCCCCCCCCCCCCC(=O)SCCNC(=O)CCNC(=O)[C@H](O)C(C)(C)COP(=O)([O-])OP(=O)([O-])OC[C@H]1O[C@@H](N2C=NC3=C2N=CN=C3N)[C@H](O)[C@@H]1OP(=O)([O-])[O-]
- R group 1 Coenzyme A (MNXM1563864; vmhM:R1coa_hs), C22H31N7O17P3S*, charge -4, SMILES [*]C(=O)SCCNC(=O)CCNC(=O)[C@H](O)C(C)(C)COP(=O)([O-])OP(=O)([O-])OC[C@H]1O[C@@H](N2C=NC3=C(N)N=CN=C32)[C@H](O)[C@@H]1OP(=O)([O-])[O-]

The same reaction in each source database:
- VMH ARTFR11: Palmitoyl-CoA (n-C16:0CoA) => R group 1 Coenzyme A
